Pathway figure: Blockade of the Notch Signaling Pathway Promotes M2 Macrophage Polarization to Suppress Cardiac Fibrosis Remodeling in Mice With Myocardial Infarction
Paper: Blockade of the Notch Signaling Pathway Promotes M2 Macrophage Polarization to Suppress Cardiac Fibrosis Remodeling in Mice With Myocardial Infarction. Zhi Li, et al. Front Cardiovasc Med. 2021;8:639476. PMC8801444, F7
Possible Homo sapiens genes, matched automatically to the figure's text: CYLD

Caption: Mechanistic map of blocking the Notch pathway to improve cardiac fibrosis. Blocking of the Notch signaling pathway promoted M2 macrophage polarization and increased CYLD expression in macrophages, followed by inhibiting the activation of NF-κB pathway, inflammatory factors, and fibrosis-related factors, and ultimately suppressed cardiac fibrosis remodeling.
